Trypsin-Like Proteases and Their Role in Muco-Obstructive Lung Diseases
Trypsin-Like Proteases and Their Role in Muco-Obstructive Lung Diseases. Emma L. Carroll, et al. Int J Mol Sci. 2021 Jun;22(11):5817. PMC8199346, F5

Classical (canonical) and biased (noncanonical) activation of PAR2. (A) Classical: Activation of PAR2, through the proteolytic removal of the N-terminal pro-peptide domain by trypsin and TLPs, unmasks the tethered ligand in order to trigger signalling via Gαq, and calcium flux leads to associated inflammatory responses. (B) Biased: Proteases cleaving downstream of the activation site (e.g., NE and PR-3) disarm the receptor to truncate the tethered ligand, rendering it unavailable for further activation, although the MAPK pathway can still be activated independent of calcium increase and β-arrestin interactions.

Candidate Homo sapiens genes, from OCR of the figure and alias matching: EPHB2, MAPK1, MAPK3, F2RL1, NR1I2, SLC52A1, NFKB1
